A biochemical reaction

Equation
(+)-epi-Isozizaene + 2 Reduced [2Fe-2S] ferredoxin + 2 H+ + Oxygen <=> (5S)-Albaflavenol + 2 Oxidized [2Fe-2S] ferredoxin + H2O

Compounds
H2O (C00001, H2O)
Oxygen (C00007, O2)
H+ (C00080, H)
(+)-epi-Isozizaene (C16269, C15H24)
(5S)-Albaflavenol (C17953, C15H24O)
Reduced [2Fe-2S] ferredoxin (C22150)
Oxidized [2Fe-2S] ferredoxin (C22151)

Substrate-product pairs
(+)-epi-Isozizaene / (5S)-Albaflavenol (RC00723)

Pathways
Sesquiterpenoid and triterpenoid biosynthesis (map00909)
Biosynthesis of secondary metabolites (map01110)

This reaction is (+)-epi-isozizaene,reduced-ferredoxin:oxygen oxidoreductase (5S-hydroxylating).
KEGG reaction R08851

Enzymes
epi-isozizaene 5-monooxygenase (EC 1.14.15.39)
Transferred to (EC 1.14.13.106)

Orthologs
epi-isozizaene 5-monooxygenase / beta-farnesene synthase (CYP170A, K12645)

Comment
the first step of two-step reaction (see R10072, R08851+R08852)
(R)-form (see R08853+R08854)

Cross-references
RHEA: 25979
